F1F0-ATP synthase (EC 3.6.3.14), mitochondrial

Organism: Homo sapiens

Subunits
ATP synthase subunit alpha, mitochondrial (ATP5A1, UniProt P25705). Mitochondrial membrane ATP synthase (F(1)F(0) ATP synthase or Complex V) produces ATP from ADP in the presence of a proton gradient across the membrane which is generated by electron transport complexes of the respiratory chain. F-type ATPases consist of two structural domains, F(1) - containing the extramembraneous catalytic core, and F(0) - containing the membrane proton channel, linked together by a central stalk and a peripheral stalk. During catalysis, ATP synthesis in the catalytic domain of F(1) is coupled via a rotary mechanism of the central stalk subunits to proton translocation. Subunits alpha and beta form the catalytic core in F(1). Rotation of the central stalk against the surrounding alpha(3)beta(3) subunits leads to hydrolysis of ATP in three separate catalytic sites on the beta subunits. Subunit alpha does not bear the catalytic high-affinity ATP-binding sites
ATP synthase subunit beta, mitochondrial (ATP5B, UniProt P06576), EC 3.6.3.14. Mitochondrial membrane ATP synthase (F(1)F(0) ATP synthase or Complex V) produces ATP from ADP in the presence of a proton gradient across the membrane which is generated by electron transport complexes of the respiratory chain. F-type ATPases consist of two structural domains, F(1) - containing the extramembraneous catalytic core, and F(0) - containing the membrane proton channel, linked together by a central stalk and a peripheral stalk. During catalysis, ATP synthesis in the catalytic domain of F(1) is coupled via a rotary mechanism of the central stalk subunits to proton translocation. Subunits alpha and beta form the catalytic core in F(1). Rotation of the central stalk against the surrounding alpha(3)beta(3) subunits leads to hydrolysis of ATP in three separate catalytic sites on the beta subunits.
ATP synthase subunit gamma, mitochondrial (ATP5C1, UniProt P36542). Mitochondrial membrane ATP synthase (F(1)F(0) ATP synthase or Complex V) produces ATP from ADP in the presence of a proton gradient across the membrane which is generated by electron transport complexes of the respiratory chain. F-type ATPases consist of two structural domains, F(1) - containing the extramembraneous catalytic core, and F(0) - containing the membrane proton channel, linked together by a central stalk and a peripheral stalk. During catalysis, ATP synthesis in the catalytic domain of F(1) is coupled via a rotary mechanism of the central stalk subunits to proton translocation. Part of the complex F(1) domain and the central stalk which is part of the complex rotary element. The gamma subunit protrudes into the catalytic domain formed of alpha(3)beta(3). Rotation of the central stalk against the surrounding alpha(3)beta(3) subunits leads to hydrolysis of ATP in three separate catalytic sites on the beta subunits
ATP synthase subunit delta, mitochondrial (ATP5D, UniProt P30049)
ATP synthase subunit epsilon, mitochondrial (ATP5E, UniProt P56381). Mitochondrial membrane ATP synthase (F(1)F(0) ATP synthase or Complex V) produces ATP from ADP in the presence of a proton gradient across the membrane which is generated by electron transport complexes of the respiratory chain. F-type ATPases consist of two structural domains, F(1) - containing the extramembraneous catalytic core, and F(0) - containing the membrane proton channel, linked together by a central stalk and a peripheral stalk. During catalysis, ATP synthesis in the catalytic domain of F(1) is coupled via a rotary mechanism of the central stalk subunits to proton translocation. Part of the complex F(1) domain and of the central stalk which is part of the complex rotary element. Rotation of the central stalk against the surrounding alpha(3)beta(3) subunits leads to hydrolysis of ATP in three separate catalytic sites on the beta subunits
ATP synthase subunit b, mitochondrial (ATP5F1, UniProt P24539). Mitochondrial membrane ATP synthase (F(1)F(0) ATP synthase or Complex V) produces ATP from ADP in the presence of a proton gradient across the membrane which is generated by electron transport complexes of the respiratory chain. F-type ATPases consist of two structural domains, F(1) - containing the extramembraneous catalytic core, and F(0) - containing the membrane proton channel, linked together by a central stalk and a peripheral stalk. During catalysis, ATP synthesis in the catalytic domain of F(1) is coupled via a rotary mechanism of the central stalk subunits to proton translocation. Part of the complex F(0) domain and the peripheric stalk, which acts as a stator to hold the catalytic alpha(3)beta(3) subcomplex and subunit a/ATP6 static relative to the rotary elements
ATP synthase lipid-binding protein, mitochondrial (ATP5G1, UniProt P05496). Mitochondrial membrane ATP synthase (F(1)F(0) ATP synthase or Complex V) produces ATP from ADP in the presence of a proton gradient across the membrane which is generated by electron transport complexes of the respiratory chain. F-type ATPases consist of two structural domains, F(1) - containing the extramembraneous catalytic core and F(0) - containing the membrane proton channel, linked together by a central stalk and a peripheral stalk. During catalysis, ATP synthesis in the catalytic domain of F(1) is coupled via a rotary mechanism of the central stalk subunits to proton translocation. Part of the complex F(0) domain. A homomeric c-ring of probably 10 subunits is part of the complex rotary element
ATP synthase subunit d, mitochondrial (ATP5H, UniProt O75947). Mitochondrial membrane ATP synthase (F(1)F(0) ATP synthase or Complex V) produces ATP from ADP in the presence of a proton gradient across the membrane which is generated by electron transport complexes of the respiratory chain. F-type ATPases consist of two structural domains, F(1) - containing the extramembraneous catalytic core, and F(0) - containing the membrane proton channel, linked together by a central stalk and a peripheral stalk. During catalysis, ATP synthesis in the catalytic domain of F(1) is coupled via a rotary mechanism of the central stalk subunits to proton translocation. Part of the complex F(0) domain and the peripheric stalk, which acts as a stator to hold the catalytic alpha(3)beta(3) subcomplex and subunit a/ATP6 static relative to the rotary elements
ATP synthase subunit e, mitochondrial (ATP5I, UniProt P56385). Mitochondrial membrane ATP synthase (F(1)F(0) ATP synthase or Complex V) produces ATP from ADP in the presence of a proton gradient across the membrane which is generated by electron transport complexes of the respiratory chain. F-type ATPases consist of two structural domains, F(1) - containing the extramembraneous catalytic core, and F(0) - containing the membrane proton channel, linked together by a central stalk and a peripheral stalk. During catalysis, ATP synthesis in the catalytic domain of F(1) is coupled via a rotary mechanism of the central stalk subunits to proton translocation. Part of the complex F(0) domain. Minor subunit located with subunit a in the membrane
ATP synthase-coupling factor 6, mitochondrial (ATP5J, UniProt P18859). Mitochondrial membrane ATP synthase (F(1)F(0) ATP synthase or Complex V) produces ATP from ADP in the presence of a proton gradient across the membrane which is generated by electron transport complexes of the respiratory chain. F-type ATPases consist of two structural domains, F(1) - containing the extramembraneous catalytic core and F(0) - containing the membrane proton channel, linked together by a central stalk and a peripheral stalk. During catalysis, ATP synthesis in the catalytic domain of F(1) is coupled via a rotary mechanism of the central stalk subunits to proton translocation. Part of the complex F(0) domain and the peripheric stalk, which acts as a stator to hold the catalytic alpha(3)beta(3) subcomplex and subunit a/ATP6 static relative to the rotary elements. Also involved in the restoration of oligomycin-sensitive ATPase activity to depleted F1-F0 complexes
ATP synthase subunit f, mitochondrial (ATP5J2, UniProt P56134). Mitochondrial membrane ATP synthase (F(1)F(0) ATP synthase or Complex V) produces ATP from ADP in the presence of a proton gradient across the membrane which is generated by electron transport complexes of the respiratory chain. F-type ATPases consist of two structural domains, F(1) - containing the extramembraneous catalytic core and F(0) - containing the membrane proton channel, linked together by a central stalk and a peripheral stalk. During catalysis, ATP synthesis in the catalytic domain of F(1) is coupled via a rotary mechanism of the central stalk subunits to proton translocation. Part of the complex F(0) domain. Minor subunit located with subunit a in the membrane
ATP synthase subunit g, mitochondrial (ATP5L, UniProt O75964). Mitochondrial membrane ATP synthase (F(1)F(0) ATP synthase or Complex V) produces ATP from ADP in the presence of a proton gradient across the membrane which is generated by electron transport complexes of the respiratory chain. F-type ATPases consist of two structural domains, F(1) - containing the extramembraneous catalytic core, and F(0) - containing the membrane proton channel, linked together by a central stalk and a peripheral stalk. During catalysis, ATP synthesis in the catalytic domain of F(1) is coupled via a rotary mechanism of the central stalk subunits to proton translocation. Part of the complex F(0) domain. Minor subunit located with subunit a in the membrane.
ATP synthase subunit O, mitochondrial (ATP5O, UniProt P48047). Mitochondrial membrane ATP synthase (F(1)F(0) ATP synthase or Complex V) produces ATP from ADP in the presence of a proton gradient across the membrane which is generated by electron transport complexes of the respiratory chain. F-type ATPases consist of two structural domains, F(1) - containing the extramembraneous catalytic core and F(0) - containing the membrane proton channel, linked together by a central stalk and a peripheral stalk. During catalysis, ATP synthesis in the catalytic domain of F(1) is coupled via a rotary mechanism of the central stalk subunits to proton translocation. Part of the complex F(0) domain and the peripheric stalk, which acts as a stator to hold the catalytic alpha(3)beta(3) subcomplex and subunit a/ATP6 static relative to the rotary elements
ATPase inhibitor, mitochondrial (ATPIF1, UniProt Q6IAQ7). Endogenous F(1)F(o)-ATPase inhibitor limiting ATP depletion when the mitochondrial membrane potential falls below a threshold and the F(1)F(o)-ATP synthase starts hydrolyzing ATP to pump protons out of the mitochondrial matrix. Required to avoid the consumption of cellular ATP when the F(1)F(o)-ATP synthase enzyme acts as an ATP hydrolase. Indirectly acts as a regulator of heme synthesis in erythroid tissues: regulates heme synthesis by modulating the mitochondrial pH and redox potential, allowing FECH to efficiently catalyze the incorporation of iron into protoporphyrin IX to produce heme.
ATP synthase subunit a (MT-ATP6, UniProt P00846)
ATP synthase protein 8 (MT-ATP8, UniProt P03928). Mitochondrial membrane ATP synthase (F(1)F(0) ATP synthase or Complex V) produces ATP from ADP in the presence of a proton gradient across the membrane which is generated by electron transport complexes of the respiratory chain. F-type ATPases consist of two structural domains, F(1) - containing the extramembraneous catalytic core and F(0) - containing the membrane proton channel, linked together by a central stalk and a peripheral stalk. During catalysis, ATP synthesis in the catalytic domain of F(1) is coupled via a rotary mechanism of the central stalk subunits to proton translocation. Part of the complex F(0) domain. Minor subunit located with subunit a in the membrane